NR2C and NR3A promote neuronal survival
NMDA receptor signaling: death or survival?. Tong LUO, et al. Front Biol. ;6(6):468-476. PMC3491906, Figure 2

NR2C and NR3A promote neuronal survival. (A) IGF-1 or NMDA application to neurons phosphorylates serine 1096 of NR2C though PI3K-Akt pathway, which increases the surface expression of NR2C-containing NMDARs and promotes neuronal survival. (B) Overexpression of NR3A-containing NMDARs supports neuronal survival with an unknown mechanism.

Possible Homo sapiens genes, matched automatically to the figure's text: GRIN3B, GRIN1, AKT2, AKT1, IGF1, GRIN2C, GRIN3A, AKT3, GRIN2B, GRIN2A, GRIN2D
